Pathway figure: Model for a calcineurin-dependent pathway linking specific patterns of motor nerve activity to distinct programs of gene expression that establish phenotypic differences between slow and fast myofibers
Paper: COPD elicits remodeling of the diaphragm and vastus lateralis muscles in humans. Sanford Levine, et al. J Appl Physiol (1985). 2013 May 1;114(9):1235-1245. PMC3656432, F2

Caption: A: model for a calcineurin-dependent pathway linking specific patterns of motor nerve activity to distinct programs of gene expression that establish phenotypic differences between slow and fast myofibers. MEF2 is shown to represent the requirement for collaboration between activated nuclear factor of activated T cells (NFAT) proteins and muscle-restricted transcription factors in slow fiber-specific gene transcription, but other proteins (not shown) also are likely to participate. [Ca2+]i, intracellular Ca2+ concentration; CnA, catalytic calcineurin subunit. [Reproduced, with permission, from Ref. .] B: summary of the roles of the IGF-I/Akt pathway and forkhead box O (FOXO) in muscle atrophy (right) and hypertrophy (left). The schematics indicate that a decrease in Akt phosphorylation elicits increased binding of FOXO1 to nuclear DNA, which results in increased transcription of atrogin-1 and muscle-specific RING finger protein 1 (i.e., ubiquitin ligases), thereby increasing protein degradation. Additionally, a decrease in the phosphorylation level of Akt is associated with a decrease in protein synthesis due to dephosphorylation of glycogen synthase kinase (GSK)-3, mammalian target of rapamycin (mTOR), and S6 kinase (S6K). PI3K, phosphatidylinositol 3-kinase. Factors and pathways in bold are activated. [Reproduced, with permission, from Ref. .]
